Organism: Gallus gallus

Steps in order:

1. Activated TLR7 or 21 recruits MyD88
Inputs: activated TLR7 or 21 bound to ligand [endosome membrane] + 2 MyD88 [cytosol]
Outputs: activated TLR7/ or TLR21 : MyD88 complex [endosome membrane]
Cloning and analysis of full length chicken MyD88 revealed an open reading frame which encodes a predicted protein sequence of 368 amino acids (aa). Two more chicken MyD88 isoforms with 299 and 376 residues are described in the literature [Qiu Y et al 2008, Lynn et al 2003]. The amino acid sequences of the chMyD88 368 and 376 residue isoforms are 99% identical, 97% identical to the 299 aa chMyD88 predicted peptide and 68% identical to human MyD88 (296 aa).
Chicken MyD88 is recruited to the activated hetero or homodimer of chTLR that is located either on plasma membrane (TLR4, TLR2/1, TLR5 and TLR15) or endosome membrane (TLR7 and TLR21).
Where:
  activated TLR7 or 21 bound to ligand = any of TLR21 bound to unmethylated CpG DNA, chicken TLR7 homodimer bound to recognized ligands
  TLR21 bound to unmethylated CpG DNA = complex of Unmethylated CpG DNA, TLR21 homodimer
  TLR21 homodimer = complex of 2 TLR21 (RCJMB04_21a21)
  chicken TLR7 homodimer bound to recognized ligands = complex of TLR7 homodimer, Ligands recognized by chicken TLR7
  TLR7 homodimer = complex of 2 chicken TLR7 (RCJMB04_19d10)
  Ligands recognized by chicken TLR7 = any of Imidazoquinoline compounds, ssRNA
  Imidazoquinoline compounds = any of R-848, IMIQ
  R-848 = resiquimod
  IMIQ = imiquimod
  activated TLR7/ or TLR21 : MyD88 complex = complex of 2 MyD88, activated TLR7 or 21 bound to ligand
PMID: 18582498, 17676477, 19002681
Follows, from another pathway: TLR7 binds to recognized ligands; TLR21homodimer binds to DNA
Followed by: step 2

2. IRAK4 binds to the activated TLR7 or 21
Inputs: 2 IRAK4 (RCJMB04_17b10) [cytosol] + activated TLR7/ or TLR21 : MyD88 complex [endosome membrane]
Outputs: activated TLR7/or TLR21 : MyD88 : IRAK4 complex [endosome membrane]
Mammalian IL-1 receptor-associated kinases IRAK-1, IRAK-2 and IRAK-4 form a multigene family. Those proteins are Ser/Thr protein kinases that are required for TLR mediated pathways leading to NFkB activation. Another IRAK family member IRAK-M has been identified as an inhibitor of TLR signaling.
Mammalian IRAK-4 is the homolog of Drosophila melanogaster Pelle. Like Pelle and unlike the other mammalian IRAKs, IRAK-4 is considered to be a central TIR signalling mediator in innate immunity. Mutagenesis analysis showed that any interference with IRAK-4's kinase activity virtually abolished downstream events. This is not the case with other members of the IRAK family.
Formation of MyD88:IRAKs multimer relies on homotypic interactions of death domains (DD). It triggers a cascade of phosphorylation reactions that leads to activation of NF-kB/AP-1 and transcription of multiple genes involved in the immune response.
The predicted chicken full-length IRAK-4 protein contains 414aa and is 58% identical to human IRAK-4. Chicken IRAK-4 contains a conserved N-terminal death domain and C-terminal protein kinase domain.
Where:
  activated TLR7/or TLR21 : MyD88 : IRAK4 complex = complex of activated TLR7/ or TLR21 : MyD88 complex, 2 IRAK4 (RCJMB04_17b10)
PMID: 19539094, 19167362, 12814703, 11960013
Followed by: step 3

3. Autophosphorylation of IRAK4 bound to the activated TLR7 or 21complex.
Inputs: activated TLR7/or TLR21 : MyD88 : IRAK4 complex [endosome membrane] + 2 ATP [cytosol]
Outputs: 2 ADP [cytosol] + activated TLR7/or TLR21: MyD88 : p-IRAK4 complex [endosome membrane]
Catalysed by: activated TLR7/or TLR21 : MyD88 : IRAK4 complex [endosome membrane], protein serine/threonine kinase activity (active unit: IRAK4 (RCJMB04_17b10)) (EC 2.7.11.-)
Chicken IRAK4 shows 66% amino acid identity to human IRAK4. It is assumed here that chicken IRAK4 is activated by autophosphorylation like its human homologue.
Where:
  activated TLR7/or TLR21: MyD88 : p-IRAK4 complex = complex of activated TLR7/ or TLR21 : MyD88 complex, 2 activated IRAK4 (RCJMB04_17b10)
  activated IRAK4 (RCJMB04_17b10): with O-phospho-L-serine, O-phospho-L-threonine
PMID: 14625308, 18438411
Followed by: step 4

4. IRAK2 binds to p-IRAK4:MyD88:activated TLR7 or 21 complex
Inputs: 2 IRAK2 (RCJMB04_29d24) [cytosol] + activated TLR7/or TLR21: MyD88 : p-IRAK4 complex [endosome membrane]
Outputs: IRAK2:p-IRAK4:MyD88:activated TLR7 /or 21 complex [endosome membrane]
In mammals activated IRAK4 phosphorylates both IRAK1 and IRAK2. Activated IRAK1 and IRAK2 in turn induce NFkB and AP-1 intracellular signaling cascades mediated by TRAF6.
Bioinformatic analysis reveals no evidence of IRAK1 in the chicken genome. It is possible that the chicken TLR pathway utilizes only IRAK-2, which shares 47% amino acid sequence identity with human IRAK2.
Where:
  IRAK2:p-IRAK4:MyD88:activated TLR7 /or 21 complex = complex of activated TLR7/or TLR21 : MyD88 : IRAK4 complex, 2 IRAK2 (RCJMB04_29d24)
PMID: 19224918, 18438411, 19539094
Followed by: step 5

5. IRAK2 phosphorylation bound to the activated TLR7 (or TLR21) complex
Inputs: IRAK2:p-IRAK4:MyD88:activated TLR7 /or 21 complex [endosome membrane] + 2 ATP [cytosol]
Outputs: 2 ADP [cytosol] + p-IRAK2 : p-IRAK4 : MyD88: activated TLR7 or 21 [endosome membrane]
Catalysed by: IRAK2:p-IRAK4:MyD88:activated TLR7 /or 21 complex [endosome membrane], protein serine/threonine kinase activity (active unit: activated IRAK4 (RCJMB04_17b10)) (EC 2.7.11.-)
In mammals activated IRAK4 phosphorylates both IRAK1 and IRAK2. Activated IRAK1 and IRAK2 in turn induce NFkB and AP-1 intracellular signaling cascades mediated by TRAF6.
Bioinformatic analysis reveals no evidence of IRAK1 in the chicken genome. It is possible that the chicken TLR pathway utilizes only IRAK-2, which shares 47% amino acid sequence identity with human IRAK2.
Where:
  p-IRAK2 : p-IRAK4 : MyD88: activated TLR7 or 21 = complex of activated TLR7/or TLR21: MyD88 : p-IRAK4 complex, 2 phosphorylated IRAK2 (RCJMB04_29d24)
  phosphorylated IRAK2 (RCJMB04_29d24): with 2 x phosphorylated residue
PMID: 19224918, 18438411, 19539094

Genes (sub-pathways included) (41): CHUK, DUSP14, DUSP16, DUSP3, DUSP4, DUSP5, DUSP8, ENSGALP00000020155, JUN, MAP2K2, MAP2K4, MAP3K7, MAP3K7IP3, MAPK10, MAPK12, MAPK13, MAPK14, MAPK3, MAPK8, MAPK9, MAPKAPK2, MAPKAPK3, MKP1, MKP3, MYD88, NFKB1, NFKBIA, RCJMB04_15c17, RCJMB04_17b10, RCJMB04_18i8, RCJMB04_19d10, RCJMB04_21a21, RCJMB04_25f21, RCJMB04_29d24, RCJMB04_29g15, RCJMB04_8f10, RELA, RPS27A, TRAF6, UBA52, UBB

Name of the pathway: MyD88-dependent cascade initiated on endosome membrane
Reactome R-GGA-451477; GO: MyD88-dependent toll-like receptor signaling pathway (GO:0002755)

Parent pathway: TLR7 cascade; TLR21 cascade
Contains the pathways:
- NFkB and MAPK activation mediated by TRAF6 upon TLR7 or TLR21 stimulation

Myeloid differentiation factor 88 (MyD88) is Toll/interleukin (IL)-1 (TIR)-domain containing adapter protein which plays a crucial role in TLR signaling. All TLRs except TLR3 can initiate downstream signaling through MyD88. In the MyD88-dependent pathway, once the adaptor is bound to TLR it leads to recruitment of proteins of the IL1 receptor associated kinase family - IRAK, followed by activation of tumor necrosis factor receptor-associated factor 6 (TRAF6). TRAF6 is an ubiquitin E3 ligase which in turn induces autophosphorylation of TGF-beta activating kinase 1 (TAK1). Activated TAK1 can ultimately mediate the induction of transcription factor NF-kB or mitogen-activated protein kinases (MAPK), such as JNK, p38 and ERK. This results in the translocation of the activated NF-kB and MAPKs to the nucleus and the initiation of appropriate gene transcription leading to the production of many proinflammatory cytokines and antimicrobial peptides.
The chicken MyD88 gene was cloned and its expression was detected in cecum, heart, spleen, liver, kidney, female reproductive tract, thymus and bursa. Over-expression of chicken MyD88 (299aa) significantly stimulated the activation of NF-kB in vitro.
Chicken TLR21 was demonstrated to use a MyD88-dependent pathway to mediate IL1beta gene expression in HD11 chicken macrophages.(Ciraci C and Lamont SJ 2011) Besides, chTLR21 TIR domain was reported to contain a conserved proline residue at position 844 in its BB-loop (Keestra AM et al 2010), which is critical for activation of MyD88 dependent signaling of hTLR2, hTLR4 and also chTLR5.
PMID: 18582498, 17676477, 15804288, 21095203, 20498358, 12814703